Schematics of the Hippo pathway in flies and mice
Hippo signaling: growth control and beyond. Georg Halder, et al. Development. 2011 Jan 1;138(1):9-22. PMC2998162, Fig. 2

Schematics of the Hippo pathway in flies and mice. Cells (outlined in grey, nuclei in green) are shown with adherens junctions (AJ) and basolateral junctions (BLJ). (A,B) Hippo pathway components in (A) Drosophila and (B) vertebrate are shown in various colors, with pointed and blunt arrowheads indicating activating and inhibitory interactions, respectively. Continuous lines indicate direct interactions, whereas dashed lines indicate unknown mechanisms. See text for further details. Abbreviations: Ajub, Ajuba; App, Approximated; Crb, Crumbs; Dco, Discs overgrown; Dlg, Discs large; Ds, Dachsous; Ex, Expanded; Fj, Four-jointed; Hth, Homothorax; Jub, Drosophila Ajuba; Lats, Large tumor suppressor; Lft, Lowfat; Lgl, Lethal giant larvae; Mer, Merlin; Mats, Mob as a tumor suppressor; Mob1A/B, Mps1 binder; Mst, Mammalian sterile 20 like; Rassf, Ras-associated factor; Sav, Salvador; Scrib, Scribble; Sd, Scalloped; Taz, transcriptional co-activator with PDZ-binding motif; TEAD, TEA domain protein; Tsh, Teashirt; Yap, Yes associated protein; Yki, Yorkie.

Automatic matches of the figure's words to Homo sapiens gene names (unchecked): APP, SCRIB, KERA
